morphine biosynthesis
Source: HumanCyc, through Pathway Commons. Organism: Homo sapiens.
The pairs below are inferred automatically from reactions and complexes. Any citations are for those, not for the pair itself.

Relations between its molecules:
- 2-oxoglutarate(2-) is used to produce formaldehyde [PMID 12226667, 12486230, 12594517, 16079795, 16362057, 16603237 and 50 more]; succinate(2-) [PMID 164442, 194596, 214345, 627563, 687595, 1323838 and 177 more]; morphine(1+), morphiniumone(1+), neopinone(1+), oripavine.
- reticulinylium is used to produce (R)-reticulinium(1+).
- acetyl-CoA(4-) is used to produce coenzyme A(4-) [PMID 34392, 676035, 1121274, 1127438, 1339386, 1358203 and 233 more]; 7-O-acetylsalutaridinol(1+).
- 7-O-acetylsalutaridinol(1+) is used to produce acetate, thebaine(1+).
- morphiniumone(1+) is used to produce morphine(1+).
- codeine(1+) is used to produce formaldehyde, morphine(1+), succinate(2-).
- (S)-reticulinium(1+) is used to produce reticulinylium.
- salutaridinium(1+) is used to produce (7S)-salutaridinol(1+).
- (R)-reticulinium(1+) is used to produce salutaridinium(1+).
- (7S)-salutaridinol(1+) is used to produce 7-O-acetylsalutaridinol(1+), coenzyme A(4-).
- codeinone(1+) is used to produce codeine(1+).
- neopinone(1+) is used to produce codeinone(1+).
- thebaine(1+) is used to produce formaldehyde, neopinone(1+), oripavine, succinate(2-).
- oripavine is used to produce formaldehyde, morphiniumone(1+), succinate(2-).
- 2-oxoglutarate(2-) reacts with codeine(1+), oripavine, thebaine(1+).
- acetyl-CoA(4-) reacts with (7S)-salutaridinol(1+).

Genes (0): 
Small molecules (19): (7S)-salutaridinol(1+); (R)-reticulinium(1+); (S)-reticulinium(1+); 2-oxoglutarate(2-); 7-O-acetylsalutaridinol(1+); acetate; acetyl-CoA(4-); codeine(1+); codeinone(1+); coenzyme A(4-); formaldehyde; morphine(1+); morphiniumone(1+); neopinone(1+); oripavine; reticulinylium; salutaridinium(1+); succinate(2-); thebaine(1+)